MNXR180958: dehydrodolichol diphosphate saturase

Reaction: 2 NADH + ditrans,polycis-pentaprenyl diphosphate = C80 dolichol diphosphate + 2 NAD(+)
Not balanced or not checked.

The same reaction in each source database:
- ModelSEED rxn35521 (dehydrodolichol diphosphate saturase; R_DEDOLDPSAT): 2 NADH + Dehydrodolichol diphosphate = 2 NAD + Dolichyl diphosphate
